Complex: RNA degradosome
Organism: Escherichia coli K-12
Complex Portal accession: CPX-403
Also called: RNA degradosome - core component; RNA degradosome; Degradosome
Assembly: Hetero 48-mer

Key role in mRNA degradation and RNA processing. RNA binds to RnaE, RhlB helicase is necessary to unwind the RNA secondary structures and, once unwound, the 3'-5' decay of the transcripts is ensued by phosphate-dependent PNPase. RNase E bound-enolase may connect cellular metabolic status with post-transcriptional gene regulation and link RNA degradation to glycolytic processes. A dynamic set of minor components of this complex may regulate its function and compartmentalization.

Properties: Structured as ordered helical elements arranged in a coil. RNase E provides the backbone of the complex and the N-terminus of this enzyme tethers the degradosome to the cytoplasmic membrane. A ratio of four PNPase trimers binds to three RNase E tetramers and eight enolase dimers and eight RhlB helicase N-terminal domains bind to the C-terminal tails of RNase E. Mg2+ ions coordinate the N-terminal domains of RNase E into catalytic tetrameric domains.

Gene Ontology: membrane (GO:0016020); RNA binding (GO:0003723); polyribonucleotide nucleotidyltransferase activity (GO:0004654); RNA processing (GO:0006396); RNA catabolic process (GO:0006401); RNA helicase activity (GO:0003724); ATP binding (GO:0005524); bacterial degradosome (GO:1990061)

Components:
1. magnesium(2+) (CHEBI:18420)
2. pnp (Polyribonucleotide nucleotidyltransferase, UniProt P05055), 12 copies
3. eno (Enolase, UniProt P0A6P9), 16 copies
4. rhlB (ATP-dependent RNA helicase RhlB, UniProt P0A8J8), 8 copies
5. rne (Ribonuclease E, UniProt P21513), 12 copies

EC: 2.7.7.8, 3.6.4.13
Rhea reactions: RHEA:22096, RHEA:13065
PDB structures: 3H8A
Evidence: physical interaction evidence used in manual assertion (ECO:0000353); intact:EBI-6412346
References: PMID 21805185